2-deoxy-5-keto-dihydrostreptosyl-K252c (cpd23130) in ModelSEED biochemistry

formula C26H20N3O5, charge -1, mass 455.0; SMILES C[C@@H]1OC(n2c3ccccc3c3c4c(c5c6ccccc6[nH]c5c32)CNC4=O)C[C@@]1(O)C(=O)[O-]; InChIKey QWJLBEPYDDXTGB-JXNZKRHSSA-M

MetaCyc CPD-11894

Formed in:
- K-252c + TDP-2-deoxy-5-keto-dihydrostreptose <=> H+ + dTDP + 2-deoxy-5-keto-dihydrostreptosyl-K252c (rxn21222)
Consumed in:
- 2-deoxy-5-keto-dihydrostreptosyl-K252c <=> 2 H+ + K-252b (rxn21223)
- Acceptor + 2-deoxy-5-keto-dihydrostreptosyl-K252c <=> K-252b + Donor-H2 (rxn41774)